MNXR174260: Aspergillus deoxyribonuclease K1

Reaction: 3-Prime-Ribonucleoside-Monophosphates + 3-phosphooligonucleotides = DNA-Holder + H2O
Not balanced or not checked.
EC numbers: 3.1.22.2 (Aspergillus deoxyribonuclease K1)

The same reaction in each source database:
- ModelSEED rxn17821 (Aspergillus deoxyribonuclease K1; 3.1.22.2-RXN.c; Aspergillus DNase K1): H2O + DNA-Holder = 3-Prime-Ribonucleoside-Monophosphates + 3-phosphooligonucleotides
